loxtidine
organism not stated, Comparative Toxicogenomics Database, MeSH C039993

Interactions in context:
- loxtidine binds to and results in decreased activity of HRH2 protein (PMID 15940630)
